Sterile inflammation and the NLRP3 inflammasome in cardiometabolic disease
Sterile inflammation and the NLRP3 inflammasome in cardiometabolic disease. Sungji Cho, et al. Biomed J. 2023 Oct;46(5):100624. PMC10539878, F3

Two signal model of NLRP3 activation. There is two-step process involved in activation of NLRP3 inflammasome: Priming (signal 1, left) and Activation (signal 2, right). The priming is mediated by PAMPs/DAMPs recognized by TLRs, leading to the transcriptional upregulation of NLRP3 inflammasome components including NLRP3 itself, pro-IL-1β, Pro-IL-18 and Pycard via an NF-κB-dependent pathway. Caspase-8, FADD and IKK complex are also involved in priming via the regulation of NF-κB activation pathway. Additionally, posttranslational modification can activate NLRP3 inflammasome components by JNK1 and BRCC3. The activation of NLRP3 inflammasome can be triggered by numerous stimuli, such as particulates and crystals, which alter cellular ionic flux and organellar disturbances including ion flux (K+, Cl−, and Ca2+), mitochondrial ROS production, mtDNA, oxidized mitochondrial DNA (Ox-mtDNA) and lysosomal damage. Viral RNA mediates NLRP3 activation via a complex of MAVS and MFN2. Subsequent to NLRP3 inflammasome activation, IL-1β and IL-18 secretion occur.

Automatic matches of the figure's words to Homo sapiens gene names (unchecked): IL1R1, FADD, TNF, BRCC3, PTMS, PYCARD, CASR, MAVS, MFN2, NLRP3, GSDMD
